Organism: Homo sapiens

Regulation collected from pathway and interaction resources:
1. AR (Androgen receptor) regulates transcription of [this gene product] [HTRIdb; PMID 20610535]

Intercellular roles and location: intracellular

Target: RSPH10B
Identifier: P0C881
Protein name: Radial spoke head 10 homolog B